Differentially expressed interactors of APE1 in colorectal cancer
Inhibition of APE1-endonuclease activity affects cell metabolism in colon cancer cells via a p53-dependent pathway. Marta Codrich, et al. DNA Repair (Amst). ;82:102675-102675. PMC7092503, F7

(A) Differentially expressed genes (DEGs) coding APE1 interactors in colon cancer (COAD) are in the middle. Cellular locations of upregulated interactors in upper panel and downregulated interactors in lower panel. The colour codes are as follows: green colour for up-regulation, orange colour for down-regulation, blue colour for mitochondrial location and grey colour for other cellular locations. (B) Representation of DEGs on mitochondrial scheme. Grey shaded boxes indicate mitochondrial locations while boxes without any shade indicate enriched pathways. Green upside arrows indicate up-regulation while red downside arrows indicate down-regulation. Genes that were also regulated in previously published microarray data were shown in red circles. Poor prognostic interactors were marked with circled skull symbol.

Possible Homo sapiens genes, matched automatically to the figure's text: ALDH2, FH, IDH1, OGDH, PDHA1, SDHB, ACAA2, ACOT7, ALDH1B1, ECH1, ECHS1, CNP, PHB2, TOMM40, DBT, MPG, SHMT2, TUFM, ATIC, BCAP31, CKB, ETFB, HADH, VDAC1, CLIC1, CLIC4, DDX6, DUT, CHCHD3, PMPCA, RPS3, IDH3B, SLC25A3, SLC25A6, TIMM44, UQCRC2, FASN, FEN1, FKBP4, HSD17B10, HSPD1, LGALS3, ILF3, KYNU, LAP3, LIG1, MUTYH, NADK2, NIF3L1, TRNT1, ETFA, RAB35, RPS14, SIRT1, STOM, TP53, HSPA1A, YWHAH, TXN, UQCRC1
